Lipopolysaccharide biosynthesis in Shewanella baltica (strain OS195)

Class: Bacterial outer membrane biogenesis

Member: 2-dehydro-3-deoxyphosphooctonate aldolase, gene kdsA (Sbal195_3731), UniProt A9L2C8, EC 2.5.1.55
  D-arabinose 5-phosphate + phosphoenolpyruvate + H2O = 3-deoxy-alpha-D-manno-2-octulosonate-8-phosphate + phosphate [RHEA:14053]
  Location: Cytoplasm
  Evidence for the pathway: by sequence model
Member: 8-amino-3,8-dideoxy-manno-octulosonate cytidylyltransferase, gene kdsB (Sbal195_2478), UniProt A9L3N6, EC 2.7.7.90
  8-amino-3,8-dideoxy-alpha-D-manno-octulosonate + CTP = CMP-8-amino-3,8-dideoxy-alpha-D-manno-oct-2-ulosonate + diphosphate [RHEA:49284]
  Location: Cytoplasm
  Function: Activates KDO8N (a required 8-carbon sugar) for incorporation into bacterial lipopolysaccharide in the Shewanella genus.
  Evidence for the pathway: by sequence model
